Reaction pattern (SMIRKS) and its reactant and product patterns
[#8:3]([H])-[c:1]1[c:2]([H])[c:6](-[!#8:14])[c:8](-[#6:9]-[#6:10](-[#8-:12])=[O:11])[c:5]([H])[c:7]1-[!#8:13]
[#8:3]([H])-[c:2]1[c:1]([H])[c:7](-[!#8:13])[c:5](-[#8]([H]))[c:8](-[#6:9]-[#6:10](-[#8-:12])=[O:11])[c:6]1-[!#8:14]

Rule 2,5-unsubstituted 4-Hydroxyphenylacetate derivative > 2,5-Dihydroxyphenylacetate derivative: [#8:3]([H])-[c:1]1[c:2]([H])[c:6](-[!#8:14])[c:8](-[#6:9]-[#6:10](-[#8-:12])=[O:11])[c:5]([H])[c:7]1-[!#8:13]>>[#8:3]([H])-[c:2]1[c:1]([H])[c:7](-[!#8:13])[c:5](-[#8]([H]))[c:8](-[#6:9]-[#6:10](-[#8-:12])=[O:11])[c:6]1-[!#8:14]